EC 2.7.11.26: tau-protein kinase (BRENDA) (part 8 of 9)

Protein in Rattus norvegicus: Gsk3a (P18265) [Lepage 1990]; Gsk3a (P18265), Gsk3b (P18266) [Hughes 1993]; Gsk3b (P18266) [Ishiguro 1993, Woodgett 1990, Mercado-Gomez 2008, Majd 2016, Qu 2014]; studied in [Ishiguro 1988, Hoshi 1996, Imahori 1997, Mukai 2002, Liu 2004, Hu 2008, Resende 2008, Martin 2009, Kandasamy 2009, Miura 2009a, Collino 2009, Hong 2010, Gao 2009, Yotsumoto 2009, Burgos-Ramos 2009, Espada 2009, Sul 2009, Liu 2009, Pajak 2009, Qi 2016]; pheochromacytoma PC-12 cells [Bush 1995]; Wistar [Takahashi 1995a, Tomizawa 2001]; Sprague-Dawley [Alvarez 1999]; male Wistar rats [Li 2006a]; pregnant Wistar rats [Darios 2005]; Wistar albino female rats [Guerra-Araiza 2007]
Reaction and mechanism in Rattus norvegicus: ATP + [tau-protein] = ADP + O-phospho-[tau-protein] (GSK-3 and PKA catalyze tau phosphorylation in the brain, while GSK-3 performs phosphorylation of glycogen synthase, EC 2.7.11.1, and other proteins in different tissues, and PKA performs phosphorylation of other proteins in different tissues) [Liu 2004]
Natural substrates and products in Rattus norvegicus: enzyme is involved in the cellular response to insulin, the enzyme is highly phosphorylated on tyrosine and thus active in resting cells [Hughes 1993]; implicated in the hormonal control of several regulatory proteins including glycogen synthase and the transcription factor c-jun [Woodgett 1990]; ATP + protein tau -> ADP + protein tau phosphate (microtubule-associated protein) [Ishiguro 1988]; ATP + protein tau -> ADP + protein tau phosphate [Bush 1995, Takahashi 1995a, Hoshi 1996, Imahori 1997, Alvarez 1999, Tomizawa 2001, Mukai 2002, Burgos-Ramos 2009, Liu 2009]; ATP + [tau-protein] -> ADP + O-phospho-[tau-protein] (abnormal hyperphosphorylation of tau by PKA and GSK-3 is associated with Alzheimer's disease and other tauopaties leading to neuronal degeneration) [Liu 2004]; tau becomes a more favorable substrate for GSK-3 when it is prephosphorylated by PKA in rat brain, inhibition of tau hyperphosphorylation inhibits an associated loss in spatial memory [Liu 2004]; ATP + [tau-protein] -> ADP + O-phospho-[tau-protein] [Li 2006a, Majd 2016]; activation and deregulation of GSK-3, e.g. by wortmannin or GF-109203X, induces Alzheimer-like tau hyperphosphorylation in hippocampus, the hyperphosphorylated tau forms neurofibrillary tangle [Li 2006a]; ATP + [tau-protein] -> ADP + O-phospho-[tau-protein] (tau is microtubule-associated, phopshorylation at T231 by CDK5 causes its release into the cytoplasm) [Darios 2005]; CDK5-dependent clustering of endoplasmic reticulum ER and mitochondria during ceramide-mediated neuronal death: neurotoxic calcium transfer from ER to mitochondria is regulated by cyclin-dependent kinase 5-dependent phosphorylation of tau, inhibition of the process leads to cell death [Darios 2005]; ATP + [tau-protein] -> ADP + O-phospho-[tau-protein] (phosphorylation of tau at various sites) [Qu 2014]; ATP + tau-protein -> ADP + O-phospho-tau-protein (ERK2 phosphorylates Thr-50, Thr-153, Thr-175, Thr-181, Thr-205, Thr-231, Ser-235, Ser-404, and Ser-422 in tau-protein) [Qi 2016]
Substrates and products in Rattus norvegicus: glycogen synthase + ATP -> phosphorylated glycogen synthase + ADP [Hughes 1993, Ishiguro 1993, Woodgett 1990]; ATP + protein tau -> ADP + protein tau phosphate (microtubule-associated protein, enzyme can also phosphorylate human tau) [Ishiguro 1988]; ATP + [tau-protein] -> ADP + O-phospho-[tau-protein] (phosphorylation by PKA at Ser214, and by GSK-3 at Ser404, Ser396, Ser198, Ser199, and Ser202) [Liu 2004]; ATP + [tau-protein] -> ADP + O-phospho-[tau-protein] (phosphorylation at T231, no activity with tau mutant T231A) [Darios 2005]; ATP + protein PHF-1 -> ADP + protein PHF-1 phosphate [Guerra-Araiza 2007]; ATP + protein tau -> ADP + protein tau phosphate [Guerra-Araiza 2007, Hu 2008, Resende 2008, Mercado-Gomez 2008, Martin 2009, Hong 2010, Yotsumoto 2009, Sul 2009, Pajak 2009]; ATP + protein tau-1 -> ADP + protein tau-1 phosphate [Guerra-Araiza 2007]; does not phosphorylate tau at epitope Ser 262 [Guerra-Araiza 2007]; ATP + protein PHF-1 (Ser396/404) -> ADP + protein PHF-1 (Ser396/404) phosphate [Mercado-Gomez 2008]; ATP + H-Arg-Arg-Arg-Ala-Ala-Glu-Glu-Leu-Asp-Ser-Arg-Ala-Gly-pSer-Pro-Gln-Leu-OH -> ADP + ? [Kandasamy 2009]; ATP + p53 -> ADP + phosphorylated p53 [Miura 2009a]; ATP + [tau-protein] -> ADP + O-phospho-[tau-protein] (tau phosphorylation at GSK-3beta sensitive but AMPK insensitive residues Ser202/Thr205) [Majd 2016]; ATP + [tau-protein] -> ADP + O-phospho-[tau-protein] (phosphorylation at Ser198, Ser199, Ser202, Ser396, and Ser404) [Qu 2014]
Cofactors in Rattus norvegicus: ATP [Liu 2004, Li 2006a, Darios 2005, Hu 2008, Resende 2008, Mercado-Gomez 2008, Martin 2009, Kandasamy 2009, Miura 2009a, Hong 2010, Yotsumoto 2009, Burgos-Ramos 2009, Espada 2009, Sul 2009, Liu 2009, Pajak 2009, Majd 2016, Qu 2014]
Metals and ions in Rattus norvegicus: Mg2+ [Liu 2004, Darios 2005]; Mg2+ (required) [Majd 2016, Qu 2014]; no effect on enzyme activity with Na+ [Qu 2014]
Activators (+) in Rattus norvegicus: not activated by cyclic nucleotides cAMP and cGMP, calmodulin or phospholipide [Ishiguro 1988]; tubulin (stimulates phosphorylation of tau under the condition of microtubile formation) [Ishiguro 1988]; carbonyl cyanide p-trifluoromethoxyphenylhydrazone [Bush 1995]; cAMP (required for PKA activity) [Liu 2004]; forskolin (activates PKA) [Liu 2004]; tau becomes a more favorable substrate for GSK-3 when it is prephosphorylated by PKA in rat brain [Liu 2004]; treatment of the hippocampus cells with phosphoinositol 3-kinase inhibitor wortmannin or protein kinase C inhibitor GF-109203X leads to tau hyperphosphorylation both at Ser396/404 and at Ser199/202, with both inhibitors acting synergistically to each other, resulting in Alzheimer's disease-like tau accumulation, overview, wortmannin or GF-109203X decrease the phosphorylation of GSK-3 at Ser9, inhibition of the GSK-3 eliminates the effects of wortmannin and GF-109203X leads to tau hyperphosphorylation both at Ser396/404 and at Ser199/202, with both inhibitors acting synergistically with each other, resulting in Alzheimer's disease-like tau accumulation, overview, wortmannin or GF-109203X [Li 2006a]; p25 (activator required for CDK5 activity, activation of CDK5 by p25 which is activated by cleavage of p35 to p25) [Darios 2005]; beta-amyloid peptide 1-42 (0.01 mM, induces phosphorylation at Tyr216 activating GSK-3beta) [Hu 2008]; amyloid-beta 1-42 peptide (0.005 mM) [Resende 2008]; Dickkopf-1 (100 ng/ml) [Mercado-Gomez 2008]; Frizzled-8 (100 ng/ml) [Mercado-Gomez 2008]; GSK-3beta is activated by inhibition of both Wnt and PI3K/Akt signaling [Mercado-Gomez 2008]; Wortmannin (100 ng/ml) [Mercado-Gomez 2008]; glycogen synthase kinase-3beta is activated by matrix metalloproteinase-2-mediated proteolysis (dephosphorylation of Ser-9) in cardiomyoblasts MMP-2, GSK-3beta may be a target of matrix metalloproteinase-2 and its cleavage by matrix metalloproteinase-2 enhances its kinase activity, matrix metalloproteinase-2-mediated augmentation of GSK-3beta kinase activity may contribute to cardiac injury resulting from enhanced oxidative stress [Kandasamy 2009]; beta-amyloid peptide [Sul 2009]
Inhibitors (-) in Rattus norvegicus: Ca2+ [Ishiguro 1988]; ATP (strongly inhibited by elevated concentrations of ATP uncomplexed with magnesium) [Bush 1995]; Butyrolactone (cdk5 inhibitor, isoenzyme TPKII) [Alvarez 1999]; (Rp)-adenosine 3',5'-cyclic monophosphorothionate triethyl ammonium salt (inhibitor of PKA) [Liu 2004]; phosphorylation of GSK3beta at S9 inhibits the enzyme, the phosphorylation at Ser9 is inhibited by wortmannin or GF-109203X, this inhibition is eliminated by inhibition of GSK-3 by a different inhibitor [Li 2006a]; roscovitine (inhibition of CDK5) [Darios 2005]; 3alpha,5alpha-tetrahydroprogesterone (decreases only expression of GSK-3 beta in the cerebellum but not in the hypothalamus) [Guerra-Araiza 2007]; 5alpha-dihydroprogesterone (decreases only expression of GSK-3 beta in the cerebellum but not in the hypothalamus) [Guerra-Araiza 2007]; progesterone (decreases expression and phosphorylation of GSK-3 beta in the cerebellum but not in the hypothalamus, regulation of tau expression and phosphorylation by progesterone may contribute to the hormonal regulation of cerebellar function by the modification of neuronal cytoskeleton) [Guerra-Araiza 2007]; A-582941 (attenuates beta-amyloid peptide 1-42-induced activation of GSK-3beta) [Hu 2008]; alpha-bungarotoxin (attenuates beta-amyloid peptide 1-42-induced activation of GSK-3beta) [Hu 2008]; CHIR98023 (attenuates beta-amyloid peptide 1-42-induced activation of GSK-3beta) [Hu 2008]; methyllycaconitine (attenuates beta-amyloid peptide 1-42-induced activation of GSK-3beta) [Hu 2008]; Nicotine (attenuates beta-amyloid peptide 1-42-induced activation of GSK-3beta) [Hu 2008]; dantrolene (in the presence of dantrolene, GSK-3beta activation and tau phosphorylation are decreased) [Resende 2008]; GSK3betaI (0.0001 mM) [Resende 2008]; LiCl (10 mM) [Resende 2008]; LiCl [Mercado-Gomez 2008]; 6-bromo-indirubin-3'-oxime (selective and potent GSK3beta inhibitor) [Martin 2009]; LiCl (lithium is a weak inhibitor of GSK3beta, lithium dose-dependently inhibits GSK3beta through the phosphorylation of serine 9 residue) [Martin 2009]; lithium chloride [Miura 2009a]; Insulin (insulin induces phosphorylation of the Ser9 residue, thereby inactivating GSK-3beta) [Collino 2009]; TDZD-8 (selective GSK-3beta inhibitor, induces phosphorylation of the Ser9 residue, thereby inactivating GSK-3beta) [Collino 2009]; SB216763 (specific GSK-3 inhibitor) [Hong 2010]; 4-benzyl-2-methyl-1, 2, 4-thiadiazolidine-3,5-dione (TDZD-8) [Gao 2009]
Inhibitors (-) in Rattus norvegicus: insulin-like growth factor-I [Burgos-Ramos 2009]; Protein kinase C (protein kinase C inhibits GSK-3beta by phosphorylating its auto-inhibitory domain at Ser9) [Espada 2009]; SB216763 (potent and selective cell permeable ATP-competitive inhibitor of GSK3) [Espada 2009]; caffeic acid (0.02 mg/ml caffeic acid decreases the activating phosphorylation of GSK-3beta) [Sul 2009]; lithium (selective inhibition of GSK-3, blocks tau hyperphosphorylation either in cultured neurons or in rat brain) [Qu 2014]; GSK-3 is inactivated by phosphorylation of serine 9 in GSK-3beta and serine 21 in GSK-3alpha subunits by mainly Akt. Hyperglycemia induces strong activity of GSK-3 in rat brain [Qu 2014]
IC50 in Rattus norvegicus: 0.000034 mM for SB216763 [Espada 2009]
Function in Rattus norvegicus: physiological function (GSK3beta regulates both tau phosphorylation and total tau levels through protein phosphatase-2A) [Martin 2009]; physiological function (GSK-3beta is a multifunctional Ser/Thr kinase that plays important roles in necrosis and apoptosis of cardiomyocytes) [Miura 2009a]; physiological function (protein tau phosphorylation plays an essential role in adult hippocampal neurogenesis and GSK-3 facilitates neurogenesis only in the presence of tau proteins, tau hyperphosphorylation induced by activating GSK-3 promotes neurogenesis) [Hong 2010]; malfunction (inhibition of GSK-3beta mediates Nrf2 activation by the M1 receptor) [Espada 2009]; physiological function (the neuron-specific isoform GSK-3beta2 is required for axon growth by phosphorylating microtubule-associated proteins including protein tau) [Castano 2010]; malfunction (abnormal tau phosphorylation (p-tau) occurs after hypoxic damage to the brain associated with traumatic brain injury and stroke) [Majd 2016]; physiological function (glycogen synthase kinase-3 (GSK-3beta) and protein phosphatase 2A (PP2A) are thought to control the levels of tau phosphorylation. No alteration in the activities of GSK-3beta and PP2A during episodes of ischaemia of up to 8 min and reperfusion of up to 2 h, and 4 weeks recovery. Tau dephosphorylation following ischaemia is not dependent on GSK-3beta or PP2A activity, but is associated with AMPK dephosphorylation) [Majd 2016]; physiological function (glycogen synthase kinase-3 plays an important role in the pathogenesis of Diabetes mellitus and Alzheimer's disease. Diabetic rats display an increased GSK-3 activity, and decreased activity and expression of Akt. And Abeta40 and Abeta42 are overproduced and the microtubule-associated protein tau is hyperphosphorylated in the hippocampus. Selective inhibition of GSK-3 attenuates the conditions of Abeta overproduction and tau hyperphosphorylation. GSK-3 regulates both the production of Amyloidbeta and the phosphorylation of tau in rat brain and may therefore contribute to Diabetes mellitus caused Alzheimer disease-like neurological defects. Hyperglycemia induces strong activity of GSK-3 and lowers activity of Akt in rat brain. The production of Abeta40 and Abeta42 is increased significantly while activation of GSK-3 and inhibition of Akt are induced in Diabetes mellitus) [Qu 2014]; physiological function (ERK2 dysregulation in Alzheimer's disease can lead to abnormal phosphorylation of Tau resulting in the pathology of the disease) [Qi 2016]
Expression in Rattus norvegicus: administration of insulin or TDZD-8 to diabetic rats does not modify the total GSK-3beta mRNA levels [Collino 2009]; down-regulated (after lactacystin treatment, the total level of GSK-3beta does not change while the Ser-9-phosphorylated GSK-3beta (inactive form) decreases, especially at 72 h) [Liu 2009]
Localisation in Rattus norvegicus: microtubule [Ishiguro 1988, Liu 2004, Darios 2005]; cytoplasm [Darios 2005]; CDK5-dependent clustering of endoplasmic reticulum ER and mitochondria and translocation to the centrosome during ceramide-mediated neuronal death [Darios 2005]; cytoplasm (GSK-3beta phosphorylated at Tyr216 is mainly localized in cytoplasm) [Pajak 2009]; nucleus (when amyloid precursor protein is overexpressed, the GSK-3beta phosphorylated at Tyr216 level significantly increases in the nuclear fraction) [Pajak 2009]
Source tissue in Rattus norvegicus: brain [Ishiguro 1988, Bush 1995, Takahashi 1995a, Hoshi 1996, Imahori 1997, Tomizawa 2001, Mukai 2002, Liu 2004, Li 2006a, Mercado-Gomez 2008, Yotsumoto 2009, Majd 2016, Qu 2014, Qi 2016]; neuron [Ishiguro 1988, Imahori 1997, Alvarez 1999, Li 2006a, Darios 2005, Burgos-Ramos 2009, Qi 2016]; neuron (neurofibrillary tangles) [Bush 1995]; embryo [Takahashi 1995a, Hoshi 1996, Imahori 1997, Alvarez 1999, Mukai 2002]; fetus [Hoshi 1996, Imahori 1997]; hippocampus [Liu 2004, Li 2006a, Mercado-Gomez 2008, Collino 2009, Hong 2010, Espada 2009, Liu 2009, Qu 2014]; cell culture (primary midbrain mesencephalonic cells) [Darios 2005]; cerebellum [Guerra-Araiza 2007]; hippothalamus [Guerra-Araiza 2007]; PC-12 cell [Hu 2008, Sul 2009, Pajak 2009]; cerebral cortical neuron [Resende 2008, Mercado-Gomez 2008, Martin 2009]; primary culture [Resende 2008, Mercado-Gomez 2008]; cardiomyoblast [Kandasamy 2009]; H9c2 cell [Kandasamy 2009]; cardiomyocyte [Miura 2009a]; hippocampus (hippocampal neuron) [Burgos-Ramos 2009]
Post-translational modification in Rattus norvegicus: phosphoprotein (phosphorylation of GSK3beta by a different protein kinase, e.g. phosphoinositol 3-kinase or protein kinase C, at Ser9 inhibits the enzyme) [Li 2006a]; phosphoprotein (phosphorylation of GSK-3beta at Ser9 reduces activity of this kinase) [Miura 2009a]; phosphoprotein (the serine-9 phosphorylated GSK-3beta form is inactive) [Hong 2010]; phosphoprotein (activity of GSK3beta is regulated through phosphorylation on serine-9 (inhibitory) and tyrosine-216 residues (stimulatory)) [Burgos-Ramos 2009]; phosphoprotein [Sul 2009, Liu 2009]; phosphoprotein (phosphorylation at Tyr216) [Pajak 2009]; phosphoprotein (GSK-3 is inactivated by phosphorylation of serine 9 in GSK-3beta and serine 21 in GSK-3alpha subunits. Akt appears to be the predominant kinase mediating this phosphorylation of GSK-3) [Qu 2014]
Variants in Rattus norvegicus: Y216F (inactive) [Espada 2009]; D321N/D324N (the mutant has reduced affinity for the D-site peptides) [Qi 2016]
Molecular weight in Rattus norvegicus: 30000 Da (gel filtration) [Ishiguro 1988]; 47000 Da (SDS-PAGE) [Kandasamy 2009]
pH optimum in Rattus norvegicus: 7.4 (assay at) [Liu 2004, Li 2006a, Qu 2014]; 7.2 (assay at) [Darios 2005]
Temperature optimum in Rattus norvegicus: 30 °C (assay at) [Liu 2004, Li 2006a, Darios 2005, Qu 2014]
Cloning in Rattus norvegicus: expression of alpha and beta protein in COS cells [Woodgett 1990]; co-expression of dominant negative EGFP-tagged CDK5 and p25 in PC12 cells [Darios 2005]; expressed in Sf9 cells [Yotsumoto 2009]; expressed in Xenopus laevis [Qi 2016]
Purification in Rattus norvegicus: Ni-NTA column chromatography [Qi 2016]
Application in Rattus norvegicus: medicine (brain pathology in investigation of Alzheimers's disease, human tau phosphorylated by the kinase carries an epitope of the paired helical filaments that accumulate in the brain) [Ishiguro 1988, Bush 1995, Takahashi 1995a]; medicine [Hoshi 1996, Imahori 1997, Alvarez 1999, Tomizawa 2001, Mukai 2002]; medicine (PKA and GSK-3 are targets for the therapeutic treatment of Alzheimer's disease and other tauopathies) [Liu 2004]
Names used in Rattus norvegicus: glycogen synthase kinase-3 alpha [Hughes 1993, Ishiguro 1993]; GSK-3 [Hughes 1993, Liu 2004, Li 2006a, Qu 2014]; glycogen synthase kinase-3 [Woodgett 1990, Liu 2004, Li 2006a, Qu 2014]; brain proteinkinase PK40erk [Bush 1995]; TPKI [Takahashi 1995a]; tau protein kinase II system [Alvarez 1999]; tau-tubulin kinase [Tomizawa 2001]; TTK [Tomizawa 2001]; cAMP-dependent protein kinase A [Liu 2004]; see also EC 2.7.11.1 and EC 2.7.11.11 [Liu 2004]; PKA [Liu 2004]; Cdk5 [Darios 2005]; cyclin-dependent kinase 5 [Darios 2005, Yotsumoto 2009]; see also EC 2.7.11.22 [Darios 2005]; glycogen synthase kinase 3beta [Guerra-Araiza 2007, Burgos-Ramos 2009]; GSK-3 beta [Guerra-Araiza 2007]; glycogen synthase kinase-3beta [Hu 2008, Resende 2008, Mercado-Gomez 2008, Martin 2009, Kandasamy 2009, Miura 2009a, Collino 2009, Hong 2010, Gao 2009, Yotsumoto 2009, Espada 2009, Sul 2009, Liu 2009, Pajak 2009, Majd 2016]; GSK-3beta [Hu 2008, Resende 2008, Mercado-Gomez 2008, Kandasamy 2009, Miura 2009a, Collino 2009, Hong 2010, Gao 2009, Yotsumoto 2009, Espada 2009, Sul 2009, Liu 2009, Pajak 2009, Majd 2016]; GSK3beta [Martin 2009, Burgos-Ramos 2009]; Cdk5-p25 [Yotsumoto 2009]; Cdk5-p35 [Yotsumoto 2009]; ERK2 [Qi 2016]; extracellular-regulated kinase [Qi 2016]; tau protein kinase [Qi 2016]; TPK [Qi 2016]

Protein in Bos taurus: bovine [Ishiguro 1992, Takahashi 1995b, Tomizawa 2001]; studied in [Agarwal-Mawal 2003, Li 2006b]
Reaction and mechanism in Bos taurus: ATP + [tau-protein] = ADP + O-phospho-[tau-protein] (glycogen synthase kinase-3beta also performs serine/threonine protein kinase reaction, EC 2.7.11.1, with other substrates than tau, e.g. it phosphorylates the glycogen synthase) [Agarwal-Mawal 2003]
Natural substrates and products in Bos taurus: ATP + protein tau -> ADP + protein tau phosphate [Ishiguro 1992, Takahashi 1995b, Tomizawa 2001]; ATP + [tau-protein] -> ADP + O-phospho-[tau-protein] (14-3-3 connects glycogen synthase kinase-3 beta to tau within a brain microtubule-associated tau phosphorylation complex) [Agarwal-Mawal 2003]; glycogen synthase kinase-3beta also performs serine/threonine protein kinase reaction, EC 2.7.11.1, with other substrates than tau, e.g. it phosphorylates the glycogen synthase [Agarwal-Mawal 2003]; ATP + protein tau -> ADP + protein tau phosphate (phosphorylates tau on S202, T231, S396, and S400 but not on S262, S235, and S404. Phosphorylates tau directly at S202 but requires the previous phosphorylation on S235 to phosphorylate T231, once a priming kinase phosphorylates S404, GSK3beta sequentially phosphorylates S400 and then S396) [Li 2006b]
Substrates and products in Bos taurus: ATP + alpha-casein -> ADP + alpha-casein phosphate (isoenzyme TPKI) [Ishiguro 1992]; ATP + beta-casein -> ADP + beta-casein phosphate (isoenzyme TPKII) [Ishiguro 1992]; ATP + histone H1 -> ADP + histone H1 phosphate (isoenzyme TPKII) [Ishiguro 1992]; ATP + histone H2a -> ADP + histone H2a phosphate (isoenzyme TPKII) [Ishiguro 1992]; ATP + histone H2b -> ADP + histone H2b phosphate (isoenzyme TPKII) [Ishiguro 1992]; ATP + histone H3 -> ADP + histone H3 phosphate (isoenzyme TPKII) [Ishiguro 1992]; ATP + MAP2 -> ADP + MAP2 phosphate (isoenzyme TPKI and TPKII) [Ishiguro 1992]; TPKI cannot phosphorylate K1, K2 and K3 peptides, histones H1, H2A, H2B and H3 and beta casein [Ishiguro 1992]; ATP + alpha-casein -> ADP + alpha-casein phosphate [Takahashi 1995b]; ATP + dephospho-beta-tubulin -> ADP + beta-tubulin phosphate (isoenzyme tau-tubulin kinase) [Takahashi 1995b]; ATP + KAUSSPTVSRKTD -> ADP + KAUSSPTVSRKTD phosphate (synthetic peptide p25/F3) [Takahashi 1995b]; ATP + MADSRPKPANKTPPK -> ADP + MADSRPKPANKTPPK phosphate (synthetic peptide F5f) [Takahashi 1995b]; ATP + MAP2 -> ADP + MAP2 phosphate [Takahashi 1995b]; ATP + MARSRPK -> ADP + MARSRPK phosphate (synthetic peptide F5h) [Takahashi 1995b]; ATP + PANKTPPKSPGEPAKDPAAK -> ADP + PANKTPPKSPGEPAKDPAAK phosphate (synthetic peptide p25/F5a) [Takahashi 1995b]; ATP + protein tau -> ADP + protein tau phosphate (phosphorylates tau and forms paired helical filament epitopes, tau/K1, K2, K3 and tau/4 repeat) [Takahashi 1995b]; ATP + RADSRPK -> ADP + RADSRPK phosphate (synthetic peptide F5g) [Takahashi 1995b]; ATP + RKRSRAE -> ADP + RKRSRAE phosphate (synthetic peptide 8659) [Takahashi 1995b]; ATP + RKRSRKE -> ADP + RKRSRKE phosphate (synthetic peptide 8655) [Takahashi 1995b]; ATP + RRREEETEEE -> ADP + RRREEETEEE phosphate (synthetic peptide CKII substrate) [Takahashi 1995b]; novel isoenzyme, distinct from TPKI, TPKII CKI and CKII, no activity toward beta-casein and neurofilament, no reaction with synthetic peptides F5a PANKTPPKSPGEPAKDPAAK, F5n MADSRPK, F5d MADSRKPAN, F5e MADSRPAE and 8656 RKRARKE, only weak activity with histones H1, H2a and H2b as substrates [Takahashi 1995b]; ATP + [tau-protein] -> ADP + O-phospho-[tau-protein] [Agarwal-Mawal 2003]
Cofactors in Bos taurus: ATP [Agarwal-Mawal 2003]
Metals and ions in Bos taurus: Mg2+ [Agarwal-Mawal 2003]
Activators (+) in Bos taurus: tubulin [Ishiguro 1992, Takahashi 1995b]; protein 14-3-3 (a dimeric scaffold protein, protein is absolutely required for connection by simultaneous binding of glycogen synthase kinase-3 beta to tau within a brain microtubule-associated tau phosphorylation complex) [Agarwal-Mawal 2003]
Inhibitors (-) in Bos taurus: ATP (strongly inhibited by elevated concentrations of ATP uncomplexed with magnesium) [Ishiguro 1992]
Specific activity in Bos taurus: 0.001 µmol/min/mg (isoenzyme TPKI, optimum conditions) [Ishiguro 1992]; 0.056 µmol/min/mg (isoenzyme TPKI) [Ishiguro 1992]; 0.01325 µmol/min/mg (activity towards tubulin) [Takahashi 1995b]; 0.01665 µmol/min/mg (activity towards tau) [Takahashi 1995b]
Localisation in Bos taurus: cytoskeleton [Agarwal-Mawal 2003]
Source tissue in Bos taurus: brain [Ishiguro 1992, Takahashi 1995b, Tomizawa 2001, Agarwal-Mawal 2003]; brain (interaction of GSK3beta and tau) [Li 2006b]
Subunits in Bos taurus: 14-3-3 connects glycogen synthase kinase-3 beta to tau within a brain microtubule-associated tau phosphorylation complex [Agarwal-Mawal 2003]
Molecular weight in Bos taurus: 30000 Da (isoenzyme TPKII, SDS-PAGE) [Ishiguro 1992]; 45000 Da (isoenzyme TPKI, SDS-PAGE) [Ishiguro 1992]; 32000 Da (gel filtration, SDS-PAGE) [Takahashi 1995b]
pI in Bos taurus: 9.4 (isoenzyme TPKI, ?) [Ishiguro 1992]
Cloning in Bos taurus: co-expression of glycogen synthase kinase-3 beta, tau, and 14-3-3 in COS-7 cells and in HEK-293 cells [Agarwal-Mawal 2003]; Flag-tagged wild-type or various mutant tau and HA-tagged GSK3beta cotransfected in HEK-293 cells [Li 2006b]
Purification in Bos taurus: 2 isoenzymes, TPKI and TPKII [Ishiguro 1992, Tomizawa 2001]; 3 isoenzymes, tau protein kinase I and II and tau-tubulin kinase [Takahashi 1995b]
Application in Bos taurus: medicine (brain pathology in investigation of Alzheimers's disease, human tau phosphorylated by the kinase carries an epitope of the paired helical filaments that accumulate in the brain) [Takahashi 1995b]; medicine [Tomizawa 2001]
Names used in Bos taurus: TPK [Ishiguro 1992]; TPKI [Ishiguro 1992]; TPKII [Ishiguro 1992]; tau-protein kinase I [Takahashi 1995b]; tau-protein kinase II [Takahashi 1995b]; tau-tubulin kinase [Takahashi 1995b, Tomizawa 2001]; glycogen synthase kinase-3beta [Agarwal-Mawal 2003]; see also EC 2.7.11.1 [Agarwal-Mawal 2003]; GSK-3beta [Li 2006b]

References:
[Lepage 1990] Lepage, T.; Gache, C. Early expression of a collagenase-like hatching enzyme gene in the sea urchin embryo (1990), EMBO J., 9, 3003-3012.
[Ishiguro 1992] Ishiguro, K.; Takamatsu, M.; Tomizawa, K.; Omori, A.; Takahashi, M.; Arioka, M.; Uchida, T.; Imahori, K. Tau protein kinase I converts normal tau protein into A68-like component of paired helical filaments (1992), J. Biol. Chem., 267, 10897-10901.
[Hughes 1993] Hughes, K.; Nikolakaki, E.; Plyte, S.E.; Totty, N.F.; Woodgett, J.R. Modulation of the glycogen synthase kinase-3 family by tyrosine phosphorylation (1993), EMBO J., 12, 803-808.
[Ishiguro 1993] Ishiguro, K.; Shiratsuchi, A.; Sato, S.; Omori, A.; Arioka, M.; Kobayashi, S.; Uchida, T.; Imahori, K. Glycogen synthase kinase 3 beta is identical to tau protein kinase I generating several epitopes of paired helical filaments (1993), FEBS Lett., 325, 167-172.
[Woodgett 1990] Woodgett, J.R. Molecular cloning and expression of glycogen synthase kinase-3/factor A (1990), EMBO J., 9, 2431-2438.
[Ishiguro 1988] Ishiguro, K.; Ihara, Y.; Uchida, T.; Imahori, K. A novel tubulin-dependent protein kinase forming a paired helical filament epitope on tau (1988), J. Biochem., 104, 319-321.
[Bush 1995] Bush, M.L.; Miyashiro, J.S.; Ingram, V.M. Activation of a neurofilament kinase, a tau kinase, and a tau phosphatase by decreased ATP levels in nerve growth factor-differentiated PC-12 cells (1995), Proc. Natl. Acad. Sci. USA, 92, 1861-1865.
[Takahashi 1995a] Takahashi, M.; Tomizawa, K.; Ishiguro, K.; Takamatsu, M.; Fujita, S.C.; Imahori, K. Involvement of tau protein kinase I in paired helical filament-like phosphorylation of the juvenile tau in rat brain (1995), J. Neurochem., 64, 1759-1768.
[Takahashi 1995b] Takahashi, M.; Tomizawa, K.; Sato, K.; Ohtake, A.; Omori, A. A novel tau-tubulin kinase from bovine brain (1995), FEBS Lett., 372, 59-64.
[Hoshi 1996] Hoshi, M.; Takashima, A.; Noguchi, K.; Murayama, M.; Sato, M.; Kondo, S.; Saitoh, Y.; Ishiguro, K.; Hoshino, T.; Imahori, K. Regulation of mitochondrial pyruvate dehydrogenase activity by tau protein kinase I/glycogen synthase kinase 3beta in brain (1996), Proc. Natl. Acad. Sci. USA, 93, 2719-2723.
[Imahori 1997] Imahori, K.; Uchida, T. Physiology and pathology of tau protein kinases in relation to Alzheimer's disease (1997), J. Biochem., 121, 179-188.
[Alvarez 1999] Alvarez, A.; Toro, R.; Caceres, A.; Maccioni, R.B. Inhibition of tau phosphorylating protein kinase cdk5 prevents beta-amyloid-induced neuronal death (1999), FEBS Lett., 459, 421-426.
[Tomizawa 2001] Tomizawa, K.; Omori, A.; Ohtake, A.; Sato, K.; Takahashi, M. tau-Tubulin kinase phosphorylates tau at Ser-208 and Ser-210, sites found in paired helical filament-tau (2001), FEBS Lett., 492, 221-227.
[Mukai 2002] Mukai, F.; Ishiguro, K.; Sano, Y.; Fujita, S.C. Alternative splicing isoform of tau protein kinase I/glycogen synthase kinase 3beta (2002), J. Neurochem., 81, 1073-1083.
[Agarwal-Mawal 2003] Agarwal-Mawal, A.; Qureshi, H.Y.; Cafferty, P.W.; Yuan, Z.; Han, D.; Lin, R.; Paudel, H.K. 14-3-3 connects glycogen synthase kinase-3 beta to tau within a brain microtubule-associated tau phosphorylation complex (2003), J. Biol. Chem., 278, 12722-12728.
[Liu 2004] Liu, S.J.; Zhang, J.Y.; Li, H.L.; Fang, Z.Y.; Wang, Q.; Deng, H.M.; Gong, C.X.; Grundke-Iqbal, I.; Iqbal, K.; Wang, J.Z. Tau becomes a more favorable substrate for GSK-3 when it is prephosphorylated by PKA in rat brain (2004), J. Biol. Chem., 279, 50078-50088.
[Li 2006a] Li, X.; Lu, F.; Tian, Q.; Yang, Y.; Wang, Q.; Wang, J.Z. Activation of glycogen synthase kinase-3 induces Alzheimer-like tau hyperphosphorylation in rat hippocampus slices in culture (2006), J. Neural Transm., 113, 93-102.
[Darios 2005] Darios, F.; Muriel, M.P.; Khondiker, M.E.; Brice, A.; Ruberg, M. Neurotoxic calcium transfer from endoplasmic reticulum to mitochondria is regulated by cyclin-dependent kinase 5-dependent phosphorylation of tau (2005), J. Neurosci., 25, 4159-4168.
[Li 2006b] Li, T.; Paudel, H.K. Glycogen synthase kinase 3beta phosphorylates Alzheimers disease-specific Ser396 of microtubule-associated protein tau by a sequential mechanism (2006), Biochemistry, 45, 3125-3133.
[Guerra-Araiza 2007] Guerra-Araiza, C.; Amorim, M.A.; Camacho-Arroyo, I.; Garcia-Segura, L.M. Effects of progesterone and its reduced metabolites, dihydroprogesterone and tetrahydroprogesterone, on the expression and phosphorylation of glycogen synthase kinase-3 and the microtubule-associated protein tau in the rat cerebellum (2007), Dev. Neurobiol., 67, 510-520.
[Hu 2008] Hu, M.; Waring, J.F.; Gopalakrishnan, M.; Li, J. Role of GSK-3beta activation and alpha7 nAChRs in Abeta(1-42)-induced tau phosphorylation in PC12 cells (2008), J. Neurochem., 106, 1371-1377.
[Resende 2008] Resende, R.; Ferreiro, E.; Pereira, C.; Oliveira, C.R. ER stress is involved in Abeta-induced GSK-3beta activation and tau phosphorylation (2008), J. Neurosci. Res., 86, 2091-2099.
[Mercado-Gomez 2008] Mercado-Gomez, O.; Hernandez-Fonseca, K.; Villavicencio-Queijeiro, A.; Massieu, L.; Chimal-Monroy, J.; Arias, C. Inhibition of Wnt and PI3K signaling modulates GSK-3beta activity and induces morphological changes in cortical neurons: role of tau phosphorylation (2008), Neurochem. Res., 33, 1599-1609.
[Martin 2009] Martin, L.; Magnaudeix, A.; Esclaire, F.; Yardin, C.; Terro, F. Inhibition of glycogen synthase kinase-3beta downregulates total tau proteins in cultured neurons and its reversal by the blockade of protein phosphatase-2A (2009), Brain Res., 1252, 66-75.
[Kandasamy 2009] Kandasamy, A.D.; Schulz, R. Glycogen synthase kinase-3beta is activated by matrix metalloproteinase-2 mediated proteolysis in cardiomyoblasts (2009), Cardiovasc. Res., 83, 698-706.
[Miura 2009a] Miura, T.; Miki, T. GSK-3beta, a therapeutic target for cardiomyocyte protection (2009), Circ. J., 73, 1184-1192.
[Collino 2009] Collino, M.; Aragno, M.; Castiglia, S.; Tomasinelli, C.; Thiemermann, C.; Boccuzzi, G.; Fantozzi, R. Insulin reduces cerebral ischemia/reperfusion injury in the hippocampus of diabetic rats: a role for glycogen synthase kinase-3beta (2009), Diabetes, 58, 235-242.
[Hong 2010] Hong, X.P.; Peng, C.X.; Wei, W.; Tian, Q.; Liu, Y.H.; Yao, X.Q.; Zhang, Y.; Cao, F.Y.; Wang, Q.; Wang, J.Z. Essential role of tau phosphorylation in adult hippocampal neurogenesis (2010), Hippocampus, 20, 1339-1349.
[Gao 2009] Gao, H.K.; Yin, Z.; Zhang, R.Q.; Zhang, J.; Gao, F.; Wang, H.C. GSK-3beta inhibitor modulates TLR2/NF-kappaB signaling following myocardial ischemia-reperfusion (2009), Inflamm. Res., 58, 377-383.
[Yotsumoto 2009] Yotsumoto, K.; Saito, T.; Asada, A.; Oikawa, T.; Kimura, T.; Uchida, C.; Ishiguro, K.; Uchida, T.; Hasegawa, M.; Hisanaga, S. Effect of Pin1 or microtubule binding on dephosphorylation of FTDP-17 mutant Tau (2009), J. Biol. Chem., 284, 16840-16847.
[Burgos-Ramos 2009] Burgos-Ramos, E.; Martos-Moreno, G.A.; Lopez, M.G.; Herranz, R.; Aguado-Llera, D.; Egea, J.; Frechilla, D.; Cenarruzabeitia, E.; Leon, R.; Arilla-Ferreiro, E.; Argente, J.; Barrios, V. The N-terminal tripeptide of insulin-like growth factor-I protects against beta-amyloid-induced somatostatin depletion by calcium and glycogen synthase kinase 3beta modulation (2009), J. Neurochem., 109, 360-370.
[Espada 2009] Espada, S.; Rojo, A.I.; Salinas, M.; Cuadrado, A. The muscarinic M1 receptor activates Nrf2 through a signaling cascade that involves protein kinase C and inhibition of GSK-3beta: connecting neurotransmission with neuroprotection (2009), J. Neurochem., 110, 1107-1119.
[Castano 2010] Castano, Z.; Gordon-Weeks, P.R.; Kypta, R.M. The neuron-specific isoform of GSK-3beta is required for axon growth (2010), J. Neurochem., 113, 117-130.
[Sul 2009] Sul, D.; Kim, H.S.; Lee, D.; Joo, S.S.; Hwang, K.W.; Park, S.Y. Protective effect of caffeic acid against beta-amyloid-induced neurotoxicity by the inhibition of calcium influx and tau phosphorylation (2009), Life Sci., 84, 257-262.
[Liu 2009] Liu, Y.H.; Wei, W.; Yin, J.; Liu, G.P.; Wang, Q.; Cao, F.Y.; Wang, J.Z. Proteasome inhibition increases tau accumulation independent of phosphorylation (2009), Neurobiol. Aging, 30, 1949-1961.
[Pajak 2009] Pajak, B.; Songin, M.; Strosznajder, J.B.; Gajkowska, B. Alzheimers disease genetic mutation evokes ultrastructural alterations: correlation to an intracellular Abeta deposition and the level of GSK-3beta-P(Y216) phosphorylated form (2009), Neurotoxicology, 30, 581-588.
[Majd 2016] Majd, S.; Power, J.H.; Koblar, S.A.; Grantham, H.J. Early glycogen synthase kinase-3beta and protein phosphatase 2A independent tau dephosphorylation during global brain ischaemia and reperfusion following cardiac arrest and the role of the adenosine monophosphate kinase pathway (2016), Eur. J. Neurosci., 44, 1987-1997.
[Qu 2014] Qu, Z.S.; Li, L.; Sun, X.J.; Zhao, Y.W.; Zhang, J.; Geng, Z.; Fu, J.L.; Ren, Q.G. Glycogen synthase kinase-3 regulates production of amyloid-beta peptides and tau phosphorylation in diabetic rat brain (2014), ScientificWorldJournal, 2014, 878123.
[Qi 2016] Qi, H.; Prabakaran, S.; Cantrelle, F.X.; Chambraud, B.; Gunawardena, J.; Lippens, G.; Landrieu, I. Characterization of neuronal tau protein as a target of extracellular signal-regulated kinase (2016), J. Biol. Chem., 291, 7742-7753 .